One subsystem of iCBG21FR (BioModels MODEL2102050001), a genome-scale metabolic model of Corynebacterium glutamicum ATCC 13032: 14 reactions and 15 genes.

1. Fatty acid biosynthesis (n-C12:0)
   Malonyl-[acyl-carrier protein] + 2 Nicotinamide adenine dinucleotide phosphate - reduced + Decanoyl-ACP (n-C10:0ACP) + 3 H+ -> CO2 + Dodecanoyl-ACP (n-C12:0ACP) + Acyl carrier protein + 2 Nicotinamide adenine dinucleotide phosphate + H2O  (cytosol)
   Genes: lcl_NC_006958_1_prot_WP_011013987_1_909 or (lcl_NC_006958_1_prot_WP_011013534_1_283 and lcl_NC_006958_1_prot_WP_011013987_1_909)

2. Fatty acid biosynthesis (n-C14:0)
   Malonyl-[acyl-carrier protein] + Dodecanoyl-ACP (n-C12:0ACP) + 2 Nicotinamide adenine dinucleotide phosphate - reduced + 3 H+ -> CO2 + Myristoyl-ACP (n-C14:0ACP) + 2 Nicotinamide adenine dinucleotide phosphate + Acyl carrier protein + H2O  (cytosol)
   Genes: lcl_NC_006958_1_prot_WP_011013987_1_909 or (lcl_NC_006958_1_prot_WP_011013534_1_283 and lcl_NC_006958_1_prot_WP_011013987_1_909)

3. Fatty acid biosynthesis (n-C16:0)
   Malonyl-[acyl-carrier protein] + 3 H+ + 2 Nicotinamide adenine dinucleotide phosphate - reduced + Myristoyl-ACP (n-C14:0ACP) -> Acyl carrier protein + CO2 + Palmitoyl-ACP (n-C16:0ACP) + H2O + 2 Nicotinamide adenine dinucleotide phosphate  (cytosol)
   Genes: lcl_NC_006958_1_prot_WP_011013987_1_909 or (lcl_NC_006958_1_prot_WP_011013534_1_283 and lcl_NC_006958_1_prot_WP_011013987_1_909)

4. Fatty acid biosynthesis (n-C18:0)
   Malonyl-[acyl-carrier protein] + Palmitoyl-ACP (n-C16:0ACP) + 2 Nicotinamide adenine dinucleotide phosphate - reduced + 3 H+ -> CO2 + Acyl carrier protein + Octadecanoyl-ACP (n-C18:0ACP) + H2O + 2 Nicotinamide adenine dinucleotide phosphate  (cytosol)
   Genes: lcl_NC_006958_1_prot_WP_011013987_1_909 or (lcl_NC_006958_1_prot_WP_011013534_1_283 and lcl_NC_006958_1_prot_WP_011013987_1_909)

5. Fatty acid biosynthesis (n-C18:1)
   Malonyl-[acyl-carrier protein] + Palmitoyl-ACP (n-C16:0ACP) + Nicotinamide adenine dinucleotide phosphate - reduced + 2 H+ -> CO2 + Nicotinamide adenine dinucleotide phosphate + Acyl carrier protein + H2O + Cis-octadec-11-enoyl-[acyl-carrier protein] (n-C18:1)  (cytosol)
   Genes: lcl_NC_006958_1_prot_WP_011013987_1_909 or (lcl_NC_006958_1_prot_WP_011013534_1_283 and lcl_NC_006958_1_prot_WP_011013987_1_909)

6. Fatty acid biosynthesis (n-C16:1)
   Malonyl-[acyl-carrier protein] + Nicotinamide adenine dinucleotide phosphate - reduced + 2 H+ + Myristoyl-ACP (n-C14:0ACP) -> Cis-hexadec-9-enoyl-[acyl-carrier protein] (n-C16:1) + CO2 + Acyl carrier protein + H2O + Nicotinamide adenine dinucleotide phosphate  (cytosol)
   Genes: lcl_NC_006958_1_prot_WP_011013987_1_909 or (lcl_NC_006958_1_prot_WP_011013534_1_283 and lcl_NC_006958_1_prot_WP_011013987_1_909)

7. Carboxylic acid dissociation
   CO2 + H2O <-> Carbonic acid  (cytosol)
   Genes: lcl_NC_006958_1_prot_WP_003853851_1_2546

8. HCO3 equilibration reaction, EC 4.2.1.1
   H2O + CO2 <-> H+ + Bicarbonate  (cytosol)
   Genes: lcl_NC_006958_1_prot_WP_003853851_1_2546 (can also be spontaneous)

9. Nitrate transport via ABC system (periplasm), EC 3.6.3.26
   Nitrate [periplasm] + ATP [cytosol] + H2O [cytosol] -> Phosphate [cytosol] + H+ [cytosol] + ADP [cytosol] + Nitrate [cytosol]
   Genes: lcl_NC_006958_1_prot_1237 and lcl_NC_006958_1_prot_WP_011014250_1_1238

10. Nitrate reductase (Menaquinol-8)
   Menaquinol 8 [cytosol] + 2 H+ [cytosol] + Nitrate [cytosol] -> Menaquinone 8 [cytosol] + 2 H+ [extracellular space] + Nitrite [cytosol] + H2O [cytosol]
   Genes: lcl_NC_006958_1_prot_WP_003854891_1_1150 and lcl_NC_006958_1_prot_WP_011014185_1_1151 and lcl_NC_006958_1_prot_WP_011014186_1_1152 and lcl_NC_006958_1_prot_WP_011014187_1_1153

11. Nitrite transport in via proton symport, reversible (periplasm)
   H+ [periplasm] + Nitrite [periplasm] <-> Nitrite [cytosol] + H+ [cytosol]
   Genes: lcl_NC_006958_1_prot_WP_011014188_1_1154

12. Nitrate transport in via nitrite antiport (periplasm)
   Nitrate [periplasm] + Nitrite [cytosol] -> Nitrite [periplasm] + Nitrate [cytosol]
   Genes: lcl_NC_006958_1_prot_WP_011014188_1_1154

13. Glutamine synthetase, EC 6.3.1.2
   L-Glutamate + ATP + Ammonium -> H+ + ADP + L-Glutamine + Phosphate  (cytosol)
   Genes: lcl_NC_006958_1_prot_WP_003856962_1_2117 and lcl_NC_006958_1_prot_WP_011014960_1_2105

14. Glutamate synthase (NADPH), EC 1.4.1.13
   2-Oxoglutarate + L-Glutamine + H+ + Nicotinamide adenine dinucleotide phosphate - reduced -> 2 L-Glutamate + Nicotinamide adenine dinucleotide phosphate  (cytosol)
   Genes: lcl_NC_006958_1_prot_WP_011013686_1_471 or (lcl_NC_006958_1_prot_WP_011013453_1_183 and lcl_NC_006958_1_prot_WP_011013454_1_184)

Subsystem: G cgb00910